Regulated entity: IFNGR1
Type: protein
Organism: Homo sapiens
Identifier: P15260
Protein name: Interferon gamma receptor 1

Curated causal relations that act on it:
IFNG (Interferon gamma) up-regulates IFNGR1 by binding.
  Evidence (PMID 12438563; Homo sapiens): Ifn-g Binds to the ifn-g Receptor binding subunit (ifn-gR1;receptor chain 1), a species-specific cell surface transmembrane receptor chain (41, 42). A second transmembrane protein (ifn-gR2) (4345) is required for signal transduction
  Evidence (PMID 10986460; Homo sapiens): Molecular interactions among cytokines and cytokine receptors form the basis of many cell-signaling pathways relevant to immune function. Interferon-g (ifng) signals through a multimeric receptor complex consistingof two different but structurally related transmembrane chains: the high-affinityreceptor-binding subunit (ifn-gra) and a species-specific accessory factor (af-1 or ifn-grb).

IFNG (Interferon gamma) up-regulates the activity of IFNGR1 by binding.
  Evidence (PMID 23898330; Homo sapiens, macrophage): In the classical model of IFNgamma signaling, dimeric IFNgamma cross-links the IFNGR1 receptor subunit that results in allosteric changes in receptor cytoplasmic domain. This results in movement of JAK2 from receptor subunit IFNGR2 to IFNGR1. The JAKs autophosphorylate and then phosphorylate IFNGR1 cytoplasmic domain. This results in binding, phosphorylation, and dimer formation of STAT1_. The dimeric STAT1_ dissociates from receptor and undergoes nuclear translocation via an intrinsic NLS for specific gene activation

GSK3B (Glycogen synthase kinase-3 beta) stabilizes IFNGR1 by phosphorylation.
  Evidence (PMID 28883123; Homo sapiens): Our data suggest that glycogen synthase kinase 3 beta (GSK3beta) phosphorylates IFNGR1 thereby enhancing receptor protein stability by limiting ubiquitin proteasomal degradation.

JAK1 (Tyrosine-protein kinase JAK1) up-regulates IFNGR1 by phosphorylation at Tyr457 (KAPTSFGyDKPHVLV).
  Evidence (PMID 7615558; Homo sapiens): Interferon gamma activation of stat1alpha requires both jak1 and jak2 as well as tyrosine phosphorylation of the alpha chain of the ifngamma receptor.

JAK1 (Tyrosine-protein kinase JAK1) up-regulates the activity of IFNGR1 by phosphorylation.
  Evidence (PMID 19041276; Homo sapiens, macrophage): The activation of this signaling pathway involves the binding of IFN-g to two IFN-g receptor (IFN-gR) subunits, made up of respective IFNgR1:IFNgR2 pairs, which dimerize upon IFN-g binding to form the IFN-gR complex. Two JAKs, JAK1and JAK2,which bind to each IFN-gR subunits, respectively through their N-terminal domains, both become activated by tyrosine phosphorylation in a JAK2-dependent process.

JAK2 (Tyrosine-protein kinase JAK2) up-regulates the activity of IFNGR1 by phosphorylation.
  Evidence (PMID 23898330; Homo sapiens, macrophage): In the classical model of IFNgamma signaling, dimeric IFNgamma cross-links the IFNGR1 receptor subunit that results in allosteric changes in receptor cytoplasmic domain. This results in movement of JAK2 from receptor subunit IFNGR2 to IFNGR1. The JAKs autophosphorylate and then phosphorylate IFNGR1 cytoplasmic domain. This results in binding, phosphorylation, and dimer formation of STAT1_. The dimeric STAT1_ dissociates from receptor and undergoes nuclear translocation via an intrinsic NLS for specific gene activation

SOCS1 (Suppressor of cytokine signaling 1) down-regulates IFNGR1 by binding.
  Evidence (PMID 18708154; Homo sapiens): Suppressor of cytokine signaling (socs)-1, the key negative regulator of interferon (ifn)-gamma-dependent signaling, is induced in response to ifngamma. Socs-1 binds to and inhibits the ifngamma receptor-associated kinase janus-activated kinase (jak) 2 and inhibits its function in vitrothe binding of socs-1 to tyr441 also blocks the access of stat1 to tyr419 and that this effect may be the principal mechanism of inhibition of downstream signaling